Birc5: innate immunity interactions
Curated in InnateDB. Organism: Mus musculus.

Rela interacts with Birc5 (physical association). chromatin immunoprecipitation assay, B cell, bone marrow, PMID 25362179
Relb interacts with Birc5 (physical association). chromatin immunoprecipitation assay, B cell, bone marrow, PMID 25362179